(R)-mevalonate biosynthesis in Saccharomyces cerevisiae (strain ATCC 204508 / S288c) (Baker's yeast)

Class: Metabolic intermediate biosynthesis

Sub-pathway: (R)-mevalonate from acetyl-CoA
Step 1 of 3: Acetyl-CoA acetyltransferase, gene ERG10 (YPL028W), UniProt P41338, EC 2.3.1.9
  2 acetyl-CoA => acetoacetyl-CoA + CoA [RHEA:21036] PMID:5571829, PMID:7989303
  Location: Cytoplasm, cytosol
  Evidence for the pathway: experimental (PMID:5571829, PMID:7989303)
Step 2 of 3: Hydroxymethylglutaryl-CoA synthase, gene ERG13 (YML126C), UniProt P54839, EC 2.3.3.10
  acetoacetyl-CoA + acetyl-CoA + H2O => (3S)-3-hydroxy-3-methylglutaryl-CoA + CoA + H(+) [RHEA:10188] PMID:12702274
  Function: Hydroxymethylglutaryl-CoA synthase; part of the first module of ergosterol biosynthesis pathway that includes the early steps of the pathway, conserved across all eukaryotes, and which results in the formation of mevalonate from acetyl-coenzyme A (acetyl-CoA) (PubMed:12702274). ERG13 condenses acetyl-CoA with acetoacetyl-CoA to form hydroxymethylglutaryl-CoA (HMG-CoA) (PubMed:12702274). The first module starts with the action of the cytosolic acetyl-CoA acetyltransferase ERG10 that catalyzes the formation of acetoacetyl-CoA. The hydroxymethylglutaryl-CoA synthase ERG13 then condenses acetyl-CoA with acetoacetyl-CoA to form HMG-CoA. The rate-limiting step of the early module is the reduction to mevalonate by the 3-hydroxy-3-methylglutaryl-coenzyme A (HMG-CoA) reductases HMG1 and HMG2 which are derived from a single ancestral HMGR gene by gene duplication (PubMed:32679672).
  Evidence for the pathway: curator inference (PMID:12702274)
Step 3 of 3: 3-hydroxy-3-methylglutaryl-coenzyme A reductase 1, gene HMG1 (YML075C), UniProt P12683, EC 1.1.1.34
  (3S)-3-hydroxy-3-methylglutaryl-CoA + 2 NADPH + 2 H(+) => (R)-mevalonate + 2 NADP(+) + CoA [RHEA:15989] PMID:3526336
  Location: Endoplasmic reticulum membrane; Multi-pass membrane protein. Nucleus envelope
  Function: HMG-CoA reductase; part of the first module of ergosterol biosynthesis pathway constitutes by the early steps of the pathway, conserved across all eukaryotes, and which results in the formation of mevalonate from acetyl-coenzyme A (acetyl-CoA) (PubMed:3065625, PubMed:3526336). HMG1 and HMG2 catalyze the reduction of hydroxymethylglutaryl-CoA (HMG-CoA) to mevalonate that is the rate-limiting step within the first mosule (PubMed:3526336). The first module starts with the action of the cytosolic acetyl-CoA acetyltransferase ERG10 that catalyzes the formation of acetoacetyl-CoA. The hydroxymethylglutaryl-CoA synthase ERG13 then condenses acetyl-CoA with acetoacetyl-CoA to form HMG-CoA. The rate-limiting step of the early module is the reduction to mevalonate by the 3-hydroxy-3-methylglutaryl-coenzyme A (HMG-CoA) reductases HMG1 and HMG2 which are derived from a single ancestral HMGR gene by gene duplication (PubMed:32679672).
  Evidence for the pathway: experimental (PMID:3526336)
Step 3 of 3: 3-hydroxy-3-methylglutaryl-coenzyme A reductase 2, gene HMG2 (YLR450W), UniProt P12684, EC 1.1.1.34
  (3S)-3-hydroxy-3-methylglutaryl-CoA + 2 NADPH + 2 H(+) => (R)-mevalonate + 2 NADP(+) + CoA [RHEA:15989] PMID:3526336
  Location: Endoplasmic reticulum membrane; Multi-pass membrane protein. Nucleus envelope
  Evidence for the pathway: experimental (PMID:3065625, PMID:3526336)
